# N6-(delta2-Isopentenyl)-adenosine 5'-monophosphate + H2O <=> Isopentenyl adenosine + Orthophosphate
KEGG reaction R08069

[Equation]
N6-(delta2-Isopentenyl)-adenosine 5'-monophosphate + H2O <=> Isopentenyl adenosine + Orthophosphate

[Compounds]
- H2O (C00001, H2O)
- Orthophosphate (C00009, H3PO4)
- N6-(delta2-Isopentenyl)-adenosine 5'-monophosphate (C04713, C15H22N5O7P)
- Isopentenyl adenosine (C16427, C15H21N5O4)

[Substrate-product pairs]
- N6-(delta2-Isopentenyl)-adenosine 5'-monophosphate / Isopentenyl adenosine (RC00017)

[Pathways]
- Zeatin biosynthesis (map00908)
- Biosynthesis of secondary metabolites (map01110)

[Cross-references]
- RHEA: 48563
